Relations of Homo sapiens LINC01486 in Comparative Toxicogenomics Database, through Pathway Commons

LINC01486 is affected by benzo[e]pyrene [PMID 30157460]; methapyrilene [PMID 30157460]; sodium arsenite [PMID 29301061].